Itk (MGI:MGI:96621)
Organism: Mus musculus
Type: Gene Ontology causal activity model

Annotated activities:
- Itk acts causally upstream of or within NK T cell differentiation (occurs in thymus) [PMID 18292523]
- Itk acts causally upstream of or within type II interferon production (occurs in spleen) [PMID 18292523]
- Itk acts causally upstream of or within interleukin-4 production (occurs in spleen) [PMID 18292523]
- Itk acts causally upstream of or within NK T cell differentiation (occurs in spleen) [PMID 18292523]
Other statements:
- Itk (located in cell-cell junction) [PMID 23793062]